Candidate Homo sapiens genes, from OCR of the figure and alias matching: KEAP1, RBX1, CUL3, MAF
Candidate Mus musculus genes, from OCR of the figure and alias matching: Keap1, Rbx1, Cul3, Maf, 106821731

Caption: Keap1 is a key regulator of the Nrf2 signaling pathway and serves as a molecular switch to turn on and off the Nrf2-mediated antioxidant response. (i) The switch is in off position: under basal conditions, Keap1, functioning as an E3 ubiquitin ligase, constantly targets Nrf2 for ubiquitination and degradation. As a consequence, there are minimal levels of Nrf2. (ii) The switch is turned on: oxidative stress or chemopreventive compounds inhibit activity of the Keap1-Cul3-Rbx1 E3 ubiquitin ligase, resulting in increased levels of Nrf2 and activation of its downstream target genes. (iii) The switch is turned off again: Upon recovery of cellular redox homeostasis, Keap1 travels into the nucleus to remove Nrf2 from the ARE. The Nrf2-Keap1 complex is then transported out of the nucleus by the NES in Keap1. In the cytosol, the Nrf2-Keap1 complex associates with the Cul3-Rbx1 core ubiquitin machinery, leading to degradation of Nrf2. For clarity, the constitutive cytoplasmic-nuclear shuttling of Nrf2, Keap1, and the complex is omitted.
Paper: Dual Roles of Nrf2 in Cancer. Alexandria Lau, et al. Pharmacol Res. ;58(5-6):262-270. PMC2652397, F1
Pathway figure: Dual Roles of Nrf2 in Cancer
